Mcidas (MGI:MGI:3648807)
GO-CAM causal activity model. Organism: Mus musculus.
Gene products: Mcidas, Zfta

Activities:
1. transcription regulator activity, enabled by Mcidas [PMID 35087169]
   occurs in: nucleus [PMID 35087169]
   part of: positive regulation of DNA-templated transcription (input Zfta) [PMID 35087169]